Reaction: (9Z,12Z)-octadecadienoate + glycerophosphatidylethanolamine = 1-Acyl-sn-glycero-3-phosphoethanolamine (18:2(9Z,12Z)) + H2O
Not balanced or not checked.

The same reaction in each source database:
- BiGG: Sn-Glycero-3-phosphoethanolamine + H+ + Linoleic acid (all cis C18:2) n-6 = H2O H2O + 1-Acyl-sn-glycero-3-phosphoethanolamine (18:2(9Z,12Z))

Names: Lysophospholipase (18:2(9Z,12Z))

Source identifiers: BiGG LPLPS1AGPE1829Z12Z
MetaNetX MNXR101199
